TRIM47 (Homo sapiens): relations recorded in Comparative Toxicogenomics Database
Pathway Commons computed the links between genes from records about chemicals. Many just mean that two genes share a chemical or a treatment in the cited papers.

TRIM47 has its expression controlled by ESR2; PPARA [PMID 19710929]; TGFB1 [PMID 30165855].
TRIM47 is affected by (+)-catechin [PMID 24763279]; 17beta-estradiol [PMID 20404318, 30165855, 31614463, 32145629]; 2-palmitoylglycerol [PMID 37199045]; Arsenic [PMID 25304211]; Lactic Acid [PMID 30851411]; N(alpha)-methyl-L-tryptophan [PMID 31054353]; Resveratrol [PMID 23557933]; aflatoxin B1 [PMID 20106945, 27153756]; all-trans-retinoic acid [PMID 23830798]; aristolochic acid A [PMID 33212167]; benzo[a]pyrene [PMID 21569818, 22228805, 32234424]; benzo[a]pyrene diol epoxide I [PMID 19150397]; bisphenol A [PMID 33376534]; butan-1-ol [PMID 29432896]; caffeine [PMID 35688186]; copper(II) sulfate [PMID 19549813]; crocidolite asbestos [PMID 25757056]; cyclosporin A [PMID 19770486, 20106945, 25562108]; entinostat [PMID 27188386]; isobutanol [PMID 29432896]; lead(0) [PMID 28903495]; leflunomide [PMID 28988120]; paracetamol [PMID 21420995, 29067470, 32479839, 33387578]; pirinixic acid [PMID 19710929]; quercetin [PMID 21632981].
TRIM47 is affected by rotenone [PMID 29955902]; sodium arsenite [PMID 33939924]; triclosan [PMID 30510588]; urethane [PMID 28818685]; valproic acid [PMID 29154799].
TRIM47 is in a complex with CAPRIN1.